Source: MetaCyc pathway diagram

Processes:
1. 2 a reduced ferredoxin [iron-sulfur] cluster + 2 H+ + a stearoyl-[acp] + O2 => 2 H2O + an oleoyl-[acp] + 2 an oxidized ferredoxin [iron-sulfur] cluster
   catalysed by: catalase + stearoyl-[acp] 9-desaturase (needs or is activated by binuclear non-heme iron cluster [plastid]); acyl-[acyl-carrier-protein] 4/9-desaturase
2. H2O + an oleoyl-[acp] => H+ + oleate + acyl-carrier protein
3. oleate + coenzyme A + ATP => AMP + diphosphate + oleoyl-CoA
   catalysed by: long-chain-fatty-acid--CoA ligase 1; long-chain acyl-CoA synthetase 9 [plastid envelope]; medium-chain acyl-CoA synthetase [peroxisomal membrane]

The pathway described above is: oleate biosynthesis I (plants)

Identifier: PWY-5147
